Ocstamp (MGI:MGI:1921864)
GO-CAM causal activity model. Organism: Mus musculus.

Annotated activities:
- Ocstamp acts causally upstream of or within positive regulation of macrophage fusion [PMID 22865856]
- Ocstamp has no recorded molecular function [GO_REF:0000015]
Other statements:
- Ocstamp has no recorded location [GO_REF:0000015]